indole-3-acetate degradation I (MetaCyc pathway; reactions matched in BKMS-react)

1. (indol-3-yl)acetate + NADH + H+ + O2 = (2-hydroxy-1H-indol-3-yl)acetate + NAD+ + H2O
   enzyme: indole-3-acetate monooxygenase (EC 1.14.13.235)
   note: natural substrates
   ids: MetaCyc RXN-14711; BRENDA BR52030
2. 2-(3-hydroxy-2-oxo-1H-indol-3-yl)acetate + dioxygen + NADPH = catechol + NADP+
   enzyme: no enzyme assigned
   note: This hypothetical reaction has not been characterized. As written, it is not balanced for charge, indicating that it differs from the real transformation.; natural substrates
   ids: MetaCyc RXN-20920
3. 2-(3-hydroxy-2-oxo-1H-indol-3-yl)acetate + dioxygen + NADH = catechol + NAD+
   enzyme: no enzyme assigned
   note: This hypothetical reaction has not been characterized. As written, it is not balanced for charge, indicating that it differs from the real transformation.; natural substrates
   ids: MetaCyc RXN-20920_WOP
4. (2-hydroxy-1H-indol-3-yl)acetate + dioxygen + NADH + H+ = 2-(3-hydroxy-2-oxo-1H-indol-3-yl)acetate + H2O + NAD+
   enzyme:  (EC 1.14.13)
   note: natural substrates
   ids: MetaCyc RXN-3941
Gene names in square brackets are Swiss-Prot proteins with that EC number.